TRAPPC6A (trafficking protein particle complex 6A)
Signalling relations curated in SPIKE. Organism: Homo sapiens.

Interacts with: RAD54B (Y2H) [PMID 16189514]; EFS (Y2H) [PMID 16189514]; ZNRD2 (Y2H) [PMID 16189514]; TRAPPC4 (Y2H) [PMID 17145710]; HOXA1 (Y2H) [PMID 16189514]; TRAPPC3 (Y2H) [PMID 16189514]